EC 2.5.1.B31: 5-dimethylallyltryptophan synthase (BRENDA)
Reaction: dimethylallyl diphosphate + L-tryptophan = diphosphate + 5-(3-methylbut-2-enyl)-L-tryptophan
Class: Transferases > Transferring alkyl or aryl groups, other than methyl groups > Transferring alkyl or aryl groups, other than methyl groups (only sub-subclass identified to date)
Synonyms: 5-DMATS, 5-DMATSSc, C5-prenyltransferase, dimethylallyl-tryptophan synthase, EAW08391, SCO7467, tryptophan C5-prenyltransferase

Yu, X.; Liu, Y.; Xie, X.; Zheng, X.D.; Li, S.M. Biochemical characterization of indole prenyltransferases: filling the last gap of prenylation positions by a 5-dimethylallyltryptophan synthase from Aspergillus clavatus (2012), J. Biol. Chem., 287, 1371-1380.
Organisms: Aspergillus clavatus
Protein: ACLA_031240 (A1CRX0) (gene ACLA_031240 or 5-dmats)
Reaction and mechanism: dimethylallyl diphosphate + L-tryptophan = diphosphate + 5-(3-methylbut-2-enyl)-L-tryptophan (5-dimethylallyltryptophan synthase performs the highly regiospecific regular prenylation at C-5 of the indole nucleus of the simple indole derivatives)
Natural substrates and products: dimethylallyl diphosphate + L-tryptophan -> diphosphate + 5-(3-methylbut-2-enyl)-L-tryptophan
Substrates and products: dimethylallyl diphosphate + 1-methyl-DL-tryptophan -> diphosphate + 1-methyl-5-(3-methylbut-2-en-1-yl)-tryptophan; dimethylallyl diphosphate + 4-methyl-DL-tryptophan -> diphosphate + 4-methyl-5-(3-methylbut-2-en-1-yl)-tryptophan; dimethylallyl diphosphate + 6-fluoro-DL-tryptophan -> diphosphate + 6-fluoro-5-(3-methylbut-2-en-1-yl)tryptophan; dimethylallyl diphosphate + 6-methyl-DL-tryptophan -> diphosphate + 6-methyl-5-(3-methylbut-2-en-1-yl)-tryptophan; dimethylallyl diphosphate + 7-methyl-DL-tryptophan -> diphosphate + 7-methyl-5-(3-methylbut-2-en-1-yl)-tryptophan; dimethylallyl diphosphate + DL-indole-3-lactate -> diphosphate + 2-hydroxy-3-[5-(3-methylbut-2-en-1-yl)-1H-indol-3-yl]propanoic acid; dimethylallyl diphosphate + indole-3-propionate -> diphosphate + 3-[5-(3-methylbut-2-en-1-yl)-1H-indol-3-yl]propanoic acid; dimethylallyl diphosphate + L-abrine -> diphosphate + N-methyl-5-(3-methylbut-2-en-1-yl)-L-tryptophan; dimethylallyl diphosphate + L-beta-homotryptophan -> diphosphate + (3S)-3-amino-4-[5-(3-methylbut-2-en-1-yl)-1H-indol-3-yl]butanoic acid; dimethylallyl diphosphate + L-tryptophan -> diphosphate + 5-(3-methylbut-2-enyl)-L-tryptophan (product: product analysis by mass spectrometry and NMR); dimethylallyl diphosphate + N-acetyl-DL-tryptophan -> diphosphate + N-acetyl-5-(3-methylbut-2-en-1-yl)tryptophan; dimethylallyl diphosphate + trans-indole-3-acrylate -> diphosphate + (2E)-3-[5-(3-methylbut-2-en-1-yl)-1H-indol-3-yl]prop-2-enoic acid; in presence of dimethylallyl diphosphate, the recombinant enzyme accepts simple indole derivatives with L-tryptophan as the best substrate, it is also active with tryptophan-containing cyclic dipeptides but with much lower conversion yields. No activity with geranyl or farnesyl diphosphate
Metals and ions: Ca2+ (required, activates 2.5fold); Mg2+ (activates 2fold)
KM: 0.034 mM for L-tryptophan (pH 7.5, 37°C, recombinant His-tagged 5-DMATS); 0.076 mM for dimethylallyl diphosphate (pH 7.5, 37°C, recombinant His-tagged 5-DMATS); 0.1 mM for 1-methyl-DL-tryptophan (pH 7.5, 37°C, recombinant His-tagged 5-DMATS); 0.25 mM for 4-methyl-DL-tryptophan (pH 7.5, 37°C, recombinant His-tagged 5-DMATS); 0.26 mM for L-abrine (pH 7.5, 37°C, recombinant His-tagged 5-DMATS); 0.27 mM for 6-fluoro-DL-tryptophan (pH 7.5, 37°C, recombinant His-tagged 5-DMATS); 0.35 mM for N-acetyl-DL-tryptophan (pH 7.5, 37°C, recombinant His-tagged 5-DMATS); 0.39 mM for indole-3-propionate (pH 7.5, 37°C, recombinant His-tagged 5-DMATS); 0.4 mM for trans-indole-3-acrylate (pH 7.5, 37°C, recombinant His-tagged 5-DMATS); 0.47 mM for 7-methyl-DL-tryptophan (pH 7.5, 37°C, recombinant His-tagged 5-DMATS); 0.67 mM for DL-indole-3-lactate (pH 7.5, 37°C, recombinant His-tagged 5-DMATS); 0.97 mM for L-beta-homotryptophan (pH 7.5, 37°C, recombinant His-tagged 5-DMATS); 1 mM for 6-methyl-DL-tryptophan (pH 7.5, 37°C, recombinant His-tagged 5-DMATS)
kcat: 0.059 s-1 for 1-methyl-DL-tryptophan (pH 7.5, 37°C, recombinant His-tagged 5-DMATS); 0.1 s-1 for N-acetyl-DL-tryptophan (pH 7.5, 37°C, recombinant His-tagged 5-DMATS); 0.14 s-1 for trans-indole-3-acrylate (pH 7.5, 37°C, recombinant His-tagged 5-DMATS); 0.15 s-1 for L-beta-homotryptophan (pH 7.5, 37°C, recombinant His-tagged 5-DMATS); 0.29 s-1 for 6-fluoro-DL-tryptophan (pH 7.5, 37°C, recombinant His-tagged 5-DMATS); 0.29 s-1 for 4-methyl-DL-tryptophan (pH 7.5, 37°C, recombinant His-tagged 5-DMATS); 0.39 s-1 for indole-3-propionate (pH 7.5, 37°C, recombinant His-tagged 5-DMATS); 0.4 s-1 for 7-methyl-DL-tryptophan (pH 7.5, 37°C, recombinant His-tagged 5-DMATS); 0.4 s-1 for L-abrine (pH 7.5, 37°C, recombinant His-tagged 5-DMATS); 0.43 s-1 for DL-indole-3-lactate (pH 7.5, 37°C, recombinant His-tagged 5-DMATS); 0.76 s-1 for 6-methyl-DL-tryptophan (pH 7.5, 37°C, recombinant His-tagged 5-DMATS); 0.87 s-1 for L-tryptophan (pH 7.5, 37°C, recombinant His-tagged 5-DMATS); 1.3 s-1 for dimethylallyl diphosphate (pH 7.5, 37°C, recombinant His-tagged 5-DMATS)
kcat/KM: 0.155 mM-1 s-1 for L-beta-homotryptophan (pH 7.5, 37°C, recombinant His-tagged 5-DMATS); 0.286 mM-1 s-1 for N-acetyl-DL-tryptophan (pH 7.5, 37°C, recombinant His-tagged 5-DMATS); 0.35 mM-1 s-1 for trans-indole-3-acrylate (pH 7.5, 37°C, recombinant His-tagged 5-DMATS); 0.59 mM-1 s-1 for 1-methyl-DL-tryptophan (pH 7.5, 37°C, recombinant His-tagged 5-DMATS); 0.642 mM-1 s-1 for DL-indole-3-lactate (pH 7.5, 37°C, recombinant His-tagged 5-DMATS); 0.76 mM-1 s-1 for 6-methyl-DL-tryptophan (pH 7.5, 37°C, recombinant His-tagged 5-DMATS); 0.851 mM-1 s-1 for 7-methyl-DL-tryptophan (pH 7.5, 37°C, recombinant His-tagged 5-DMATS); 1 mM-1 s-1 for indole-3-propionate (pH 7.5, 37°C, recombinant His-tagged 5-DMATS); 1.074 mM-1 s-1 for 6-fluoro-DL-tryptophan (pH 7.5, 37°C, recombinant His-tagged 5-DMATS); 1.16 mM-1 s-1 for 4-methyl-DL-tryptophan (pH 7.5, 37°C, recombinant His-tagged 5-DMATS); 1.538 mM-1 s-1 for dimethylallyl diphosphate (pH 7.5, 37°C, recombinant His-tagged 5-DMATS); 1.538 mM-1 s-1 for L-abrine (pH 7.5, 37°C, recombinant His-tagged 5-DMATS); 25.59 mM-1 s-1 for L-tryptophan (pH 7.5, 37°C, recombinant His-tagged 5-DMATS)
Function: evolution (5-DMATS belongs to the DMATS superfamily, indole prenyltransferases with different prenylation positions, overview)
pH optimum: 7.5 (assay at)
Temperature optimum: 37 °C (assay at)
Cloning: gene ACLA_031240 or 5-dmats, DNA and amino acid sequence determination and analysis, expression as solube His-tagged protein in Escherichia coli strain M15, subcloning in Escherichia coli strain XL1 Blue
Purification: recombinant solube His-tagged 5-DMATS from Escherichia coli strain M15 by nickel affinity chromatography to near homogeneity
Names used: 5-DMATS; EAW08391

Yu, X.; Li, S.M. Prenyltransferases of the dimethylallyltryptophan synthase superfamily (2012), Methods Enzymol., 516, 259-278.
Organisms: Aspergillus fumigatus, Claviceps purpurea, Malbranchea aurantiaca
Natural substrates and products: dimethylallyl diphosphate + L-tryptophan -> diphosphate + 5-(3-methylbut-2-enyl)-L-tryptophan [Claviceps purpurea, Aspergillus fumigatus, Malbranchea aurantiaca]; 5-DMATS catalyzes prenylation of L-tryptophan at C-5 of the indole ring [Claviceps purpurea, Aspergillus fumigatus, Malbranchea aurantiaca]
Metals and ions: Ca2+ (required) [Claviceps purpurea, Aspergillus fumigatus, Malbranchea aurantiaca]
KM: kinetics analysis, overview [Claviceps purpurea, Aspergillus fumigatus, Malbranchea aurantiaca]
Function: evolution (the enzyme belongs to the DMATS superfamily. The members of the DMATS superfamily contain no DDxxD motifs, which are essential for binding of prenyl diphosphate via metal ions, for example, Mg2+ or Mn2+, in trans prenyltransferases) [Claviceps purpurea, Aspergillus fumigatus, Malbranchea aurantiaca]
Source tissue: mycelium [Aspergillus fumigatus]
pH optimum: 7.5 (assay at) [Claviceps purpurea, Aspergillus fumigatus, Malbranchea aurantiaca]
Temperature optimum: 30-37 °C (assay at) [Claviceps purpurea, Aspergillus fumigatus, Malbranchea aurantiaca]
Cloning: 5-DMATS, DNA and amino acid sequence determination and analysis, expression in Escherichia coli strains BL21, XL1 Blue, or M15 or in Saccharomyces cerevisiae strain INVSc1 [Claviceps purpurea, Aspergillus fumigatus, Malbranchea aurantiaca]
Purification: recombinant His-tagged 5-DMATS from Escherichia coli strain BL21 or Saccharomyces cerevisiae strain INVSc1 by nickel affinity chromatography [Claviceps purpurea, Aspergillus fumigatus, Malbranchea aurantiaca]
Application: synthesis (prenyltransferases of the DMATS superfamily are successfully used for production of prenylated compounds including analogues of their natural substrates such as simple indoles, tryptophan-containing cyclic dipeptides, and tyrosine derivatives, overview) [Claviceps purpurea, Aspergillus fumigatus, Malbranchea aurantiaca]
Names used: 5-DMATS [Claviceps purpurea, Aspergillus fumigatus, Malbranchea aurantiaca]

Liebhold, M.; Xie, X.; Li, S.M. Expansion of enzymatic Friedel-Crafts alkylation on indoles: acceptance of unnatural beta-unsaturated allyl diphospates by dimethylallyl-tryptophan synthases (2012), Org. Lett., 14, 4882-4885.
Organisms: Aspergillus clavatus
Natural substrates and products: dimethylallyl diphosphate + L-tryptophan -> diphosphate + 5-(3-methylbut-2-enyl)-L-tryptophan
Substrates and products: 2-pentenyl diphosphate + L-tryptophan -> diphosphate + 6-(2-trans-pentenyl)-L-tryptophan (91% of the activity with dimethylallyl diphosphate); methylallyl diphosphate + L-tryptophan -> diphosphate + 5-(2-trans-butenyl)-L-tryptophan + 6-(2-trans-butenyl)-L-tryptophan (22% of the activity with dimethylallyl diphosphate); no activity with 3-methylbutanyl diphosphate and 4-methyl-3-pentenyl diphosphate. Product identification with NMR spectroscopy
KM: 0.04 mM for methylallyl diphosphate (37°C, pH not specified in the publication); 0.131 mM for 2-pentenyl diphosphate (37°C, pH not specified in the publication)
kcat: 0.005 s-1 for methylallyl diphosphate (37°C, pH not specified in the publication); 0.023 s-1 for 2-pentenyl diphosphate (37°C, pH not specified in the publication)
kcat/KM: 0.136 mM-1 s-1 for methylallyl diphosphate (37°C, pH not specified in the publication); 0.174 mM-1 s-1 for 2-pentenyl diphosphate (37°C, pH not specified in the publication)
Function: evolution (the enzyme belongs to the dimethylallyl-tryptophan synthase, DMATS, superfamily)
Temperature optimum: 37 °C (assay at)
Application: prenyltransferases of the dimethylallyl-tryptophan synthase superfamily catalyze Friedel-Crafts alkylation with high flexibility for aromatic substrates, but the high specificity for dimethylallyl diphosphate prohibits their application as biocatalysts
Names used: 5-DMATS; C5-prenyltransferase; dimethylallyl-tryptophan synthase

Winkelblech, J.; Liebhold, M.; Gunera, J.; Xie, X.; Kolb, P.; Li, S. Tryptophan C5-, C6- and C7-prenylating enzymes displaying a preference for C-6 of the indole ring in the presence of unnatural dimethylallyl diphosphate analogues (2015), Adv. Synth. Catal., 357, 975-986.
Organisms: Aspergillus clavatus, Streptomyces coelicolor, Streptomyces coelicolor A3(2)
Protein: SCO7467 (Q9ADJ2) (gene SCO7467) [Streptomyces coelicolor, Streptomyces coelicolor A3(2)]
Natural substrates and products: dimethylallyl diphosphate + L-tryptophan -> diphosphate + 5-(3-methylbut-2-enyl)-L-tryptophan [Aspergillus clavatus, Streptomyces coelicolor, Streptomyces coelicolor A3(2)]
Substrates and products: 2-pentenyl diphosphate + L-tryptophan -> diphosphate + 5-(pent-2-enyl)-L-tryptophan (C-5, C-6 and C-7 prenylation) [Streptomyces coelicolor, Streptomyces coelicolor A3(2)]; 2-pentenyl diphosphate + L-tryptophan -> diphosphate + 6-(pent-2-enyl)-L-tryptophan (C-5, C-6 and C-7 prenylation) [Streptomyces coelicolor, Streptomyces coelicolor A3(2)]; 2-pentenyl diphosphate + L-tryptophan -> diphosphate + 6-(pent-2-enyl)-L-tryptophan (C-6 prenylation) [Aspergillus clavatus]; 2-pentenyl diphosphate + L-tryptophan -> diphosphate + 7-(pent-2-enyl)-L-tryptophan (C-5, C-6 and C-7 prenylation) [Streptomyces coelicolor]; benzyl diphosphate + L-tryptophan -> diphosphate + 5-benzyl-L-tryptophan (C-5 prenylation) [Aspergillus clavatus]; benzyl diphosphate + L-tryptophan -> diphosphate + 6-benzyl-L-tryptophan (C-6 prenylation) [Aspergillus clavatus, Streptomyces coelicolor]; dimethylallyl diphosphate + 1-methyl-L-tryptophan -> diphosphate + 1-methyl-5-(3-methylbut-2-enyl)-L-tryptophan (46.9% of the activity with L-Trp) [Aspergillus clavatus]; dimethylallyl diphosphate + 4-methyl-L-tryptophan -> diphosphate + 4-methyl-5-(3-methylbut-2-enyl)-L-tryptophan (56.6% of the activity with L-Trp) [Aspergillus clavatus]; dimethylallyl diphosphate + 6-fluoro-L-tryptophan -> diphosphate + 6-fluoro-5-(3-methylbut-2-enyl)-L-tryptophan (69.5% of the activity with L-Trp) [Aspergillus clavatus]; dimethylallyl diphosphate + 6-methyl-L-tryptophan -> diphosphate + 6-methyl-5-(3-methylbut-2-enyl)-L-tryptophan (53.2% of the activity with L-Trp) [Aspergillus clavatus]; dimethylallyl diphosphate + 6-[(2E)-pent-2-en-1-yl]-L-tryptophan -> diphosphate + 7-[(2E)-pent-2-en-1-yl]-L-tryptophan + 5-[(2E)-pent-2-en-1-yl]-L-tryptophan [Streptomyces coelicolor]; dimethylallyl diphosphate + 7-methyl-DL-tryptophan -> diphosphate + 7-methyl-5-(3-methylbut-2-enyl)-DL-tryptophan (57.8% of the activity with L-Trp) [Aspergillus clavatus]; dimethylallyl diphosphate + beta-homo-L-tryptophan -> ? (48.8% of the activity with L-Trp) [Aspergillus clavatus]; dimethylallyl diphosphate + DL-indole-3-lactic acid -> ? (67.3% of the activity with L-Trp) [Aspergillus clavatus]; dimethylallyl diphosphate + indole-3-propionic acid -> ? (70.7% of the activity with L-Trp) [Aspergillus clavatus]; dimethylallyl diphosphate + L-abrine -> ? (90.9% of the activity with L-Trp) [Aspergillus clavatus]; dimethylallyl diphosphate + L-o-Tyr -> diphosphate + 5-(3-methylbut-2-enyl)-L-o-tyrosine (C-3 prenylation; product: 3-dimethylallyl-L-tyrosine) [Aspergillus clavatus]; dimethylallyl diphosphate + L-tryptophan -> diphosphate + 5-(3-methylbut-2-enyl)-L-tryptophan (best substrate) [Aspergillus clavatus, Streptomyces coelicolor, Streptomyces coelicolor A3(2)]; dimethylallyl diphosphate + N-acetyl-DL-tryptophan -> diphosphate + N-acetyl-5-(3-methylbut-2-enyl)-DL-tryptophan (54.4% of the activity with L-Trp) [Aspergillus clavatus]; dimethylallyl diphosphate + trans-indole-3-acrylic acid -> ? (38.0% of the activity with L-Trp) [Aspergillus clavatus]; methylallyl diphosphate + L-tryptophan -> diphosphate + 5-(but-2-enyl)-L-tryptophan (C-5 and C-6 prenylation) [Aspergillus clavatus]; methylallyl diphosphate + L-tryptophan -> diphosphate + 5-(but-2-enyl)-L-tryptophan (C-5, C-6 and C-7 prenylation) [Streptomyces coelicolor]; methylallyl diphosphate + L-tryptophan -> diphosphate + 6-(but-2-enyl)-L-tryptophan (C-5 and C-6 prenylation) [Aspergillus clavatus]; methylallyl diphosphate + L-tryptophan -> diphosphate + 6-(but-2-enyl)-L-tryptophan (C-5, C-6 and C-7 prenylation) [Streptomyces coelicolor]; methylallyl diphosphate + L-tryptophan -> diphosphate + 7-(but-2-enyl)-L-tryptophan (C-5, C-6 and C-7 prenylation) [Streptomyces coelicolor]; no or poor activity with 5-methyl-DL-Trp, 5-bromo-DL-Trp, L-m-Tyr, and 6-[(2E)-pent-2-en-1-yl]-L-tryptophan. The enzyme catalyzes regiospecific prenylations of indolocarbazoles at the para-position of the indole N-atom. Molecular dynamics simulation experiments with a homologous model of 5-DMATS explain well its reactions with methylallyl and 2-pentenyl diphosphate. Comparison of bacterial and fungal alkylation/benzylation reactions by investigations on 5-DMATS from Aspergillus clavatus and 5-DMATSSc from Streptomyces coelicolor. Homology modelling of 5-DMATS, overview [Aspergillus clavatus]
Substrates and products: substrate specificity, overview. Molecular dynamics simulation experiments with a homologous model of 5-DMATS explain well its reactions with methylallyl and 2-pentenyl diphosphate. Comparison of bacterial and fungal alkylation/benzylation reactions by investigations on 5-DMATS from Aspergillus clavatus and 5-DMATSSc from Streptomyces coelicolor. Homology modelling of 5-DMATS, overview [Streptomyces coelicolor, Streptomyces coelicolor A3(2)]
Metals and ions: Ca2+ (required) [Aspergillus clavatus, Streptomyces coelicolor]
KM: Michaelis-Menten kinetics [Aspergillus clavatus, Streptomyces coelicolor]; 0.028 mM for 2-pentenyl diphosphate (pH 7.5, 37°C) [Streptomyces coelicolor]; 0.04 mM for benzyl diphosphate (pH 7.5, 37°C) [Aspergillus clavatus]; 0.05 mM for dimethylallyl diphosphate (pH 7.5, 37°C) [Streptomyces coelicolor]; 0.054 mM for methylallyl diphosphate (pH 7.5, 37°C) [Streptomyces coelicolor]; 0.076 mM for dimethylallyl diphosphate (pH 7.5, 37°C) [Aspergillus clavatus]; 0.11 mM for benzyl diphosphate (pH 7.5, 37°C) [Streptomyces coelicolor]; 0.12 mM for methylallyl diphosphate (pH 7.5, 37°C) [Aspergillus clavatus]; 0.13 mM for 2-pentenyl diphosphate (pH 7.5, 37°C) [Aspergillus clavatus]
kcat: 0.00028 s-1 for benzyl diphosphate (pH 7.5, 37°C) [Streptomyces coelicolor]; 0.00048 s-1 for methylallyl diphosphate (pH 7.5, 37°C) [Streptomyces coelicolor]; 0.0014 s-1 for 2-pentenyl diphosphate (pH 7.5, 37°C) [Streptomyces coelicolor]; 0.0015 s-1 for methylallyl diphosphate (pH 7.5, 37°C) [Aspergillus clavatus]; 0.005 s-1 for benzyl diphosphate (pH 7.5, 37°C) [Aspergillus clavatus]; 0.023 s-1 for 2-pentenyl diphosphate (pH 7.5, 37°C) [Aspergillus clavatus]; 0.4 s-1 for dimethylallyl diphosphate (pH 7.5, 37°C) [Streptomyces coelicolor]; 1.3 s-1 for dimethylallyl diphosphate (pH 7.5, 37°C) [Aspergillus clavatus]
Function: molecular dynamics simulation experiments with a homologous model of 5-DMATS, overview [Aspergillus clavatus, Streptomyces coelicolor]
pH optimum: 7.5 (assay at) [Aspergillus clavatus, Streptomyces coelicolor]
Temperature optimum: 37 °C (assay at) [Aspergillus clavatus, Streptomyces coelicolor]
Cloning: gene SCO7467, recombinant expression of His8-tagged enzyme in Escherichia coli strain BL21(DE3) [Streptomyces coelicolor]
Purification: recombinant His8-tagged enzyme from Escherichia coli strain BL21(DE3) by nickel affinity chromatography [Streptomyces coelicolor]
Application: synthesis (potential usage of tryptophan prenylating enzymes as biocatalysts for Friedel-Crafts alkylation) [Aspergillus clavatus, Streptomyces coelicolor]
Names used: 5-DMATS [Aspergillus clavatus]; 5-DMATSSc [Streptomyces coelicolor]; SCO7467 [Streptomyces coelicolor]; tryptophan C5-prenyltransferase [Aspergillus clavatus, Streptomyces coelicolor]

Mai, P.; Zocher, G.; Ludwig, L.; Stehle, T.; Li, S. Actions of tryptophan prenyltransferases toward fumiquinazolines and their potential application for the generation of prenylated derivatives by combining chemical and chemoenzymatic syntheses (2016), Adv. Synth. Catal., 358, 1639 -1653.
Organisms: Aspergillus clavatus, Streptomyces coelicolor
Protein: gene 5-DMATS [Aspergillus clavatus, Streptomyces coelicolor]
Natural substrates and products: dimethylallyl diphosphate + L-tryptophan -> diphosphate + 5-(3-methylbut-2-enyl)-L-tryptophan [Aspergillus clavatus]; dimethylallyl diphosphate + L-tryptophan -> diphosphate + 5-(3-methylbut-2-enyl)-L-tryptophan (product: the product is further processed to 5-dimethylallylindole-3-acetonitrile) [Streptomyces coelicolor]; dimethylallyltryptophan synthases (DMATSs) catalyze regiospecific transfer reactions of a prenyl moiety from dimethylallyl diphosphate to various positions of the indole ring of tryptophan [Aspergillus clavatus]
Substrates and products: dimethylallyl diphosphate + ardeemin fumiquinazoline -> diphosphate + (1S,4R)-4-methyl-1-[[5-(3-methylbut-2-en-1-yl)-1H-indol-3-yl]methyl]-2H-pyrazino[2,1-b]quinazoline-3,6(1H,4H)-dione + (1S,4R)-4-methyl-1-[[6-(3-methylbut-2-en-1-yl)-1H-indol-3-yl]methyl]-2H-pyrazino[2,1-b]quinazoline-3,6(1H,4H)-dione [Aspergillus clavatus]; dimethylallyl diphosphate + ardeemin fumiquinazoline -> diphosphate + (1S,4R)-4-methyl-1-[[5-(3-methylbut-2-en-1-yl)-1H-indol-3-yl]methyl]-2H-pyrazino[2,1-b]quinazoline-3,6(1H,4H)-dione + (1S,4R)-4-methyl-1-[[6-(3-methylbut-2-en-1-yl)-1H-indol-3-yl]methyl]-2H-pyrazino[2,1-b]quinazoline-3,6(1H,4H)-dione + (1S,4R)-4-methyl-1-[[7-(3-methylbut-2-en-1-yl)-1H-indol-3-yl]methyl]-2H-pyrazino[2,1-b]quinazoline-3,6(1H,4H)-dione + (1S,4R)-1-[[5,6-bis(3-methylbut-2-en-1-yl)-1H-indol-3-yl]methyl]-4-methyl-2H-pyrazino[2,1-b]quinazoline-3,6(1H,4H)-dione [Streptomyces coelicolor]; dimethylallyl diphosphate + dia,ent-ardeemin fumiquinazoline -> diphosphate + (1R,4R)-4-methyl-1-[[5-(3-methylbut-2-en-1-yl)-1H-indol-3-yl]methyl]-2H-pyrazino[2,1-b]quinazoline-3,6(1H,4H)-dione + (1R,4R)-4-methyl-1-[[6-(3-methylbut-2-en-1-yl)-1H-indol-3-yl]methyl]-2H-pyrazino[2,1-b]quinazoline-3,6(1H,4H)-dione [Aspergillus clavatus]; dimethylallyl diphosphate + dia,ent-ardeemin fumiquinazoline -> diphosphate + (1R,4R)-4-methyl-1-[[6-(3-methylbut-2-en-1-yl)-1H-indol-3-yl]methyl]-2H-pyrazino[2,1-b]quinazoline-3,6(1H,4H)-dione [Streptomyces coelicolor]; dimethylallyl diphosphate + dia-ardeemin fumiquinazoline -> diphosphate + (1S,4S)-4-methyl-1-[[5-(3-methylbut-2-en-1-yl)-1H-indol-3-yl]methyl]-2H-pyrazino[2,1-b]quinazoline-3,6(1H,4H)-dione + (1S,4S)-4-methyl-1-[[6-(3-methylbut-2-en-1-yl)-1H-indol-3-yl]methyl]-2H-pyrazino[2,1-b]quinazoline-3,6(1H,4H)-dione [Aspergillus clavatus]; dimethylallyl diphosphate + dia-ardeemin fumiquinazoline -> diphosphate + (1S,4S)-4-methyl-1-[[6-(3-methylbut-2-en-1-yl)-1H-indol-3-yl]methyl]-2H-pyrazino[2,1-b]quinazoline-3,6(1H,4H)-dione [Streptomyces coelicolor]; dimethylallyl diphosphate + ent-ardeemin fumiquinazoline -> diphosphate + (1R,4S)-4-methyl-1-[[5-(3-methylbut-2-en-1-yl)-1H-indol-3-yl]methyl]-2H-pyrazino[2,1-b]quinazoline-3,6(1H,4H)-dione + (1R,4S)-4-methyl-1-[[6-(3-methylbut-2-en-1-yl)-1H-indol-3-yl]methyl]-2H-pyrazino[2,1-b]quinazoline-3,6(1H,4H)-dione [Aspergillus clavatus]; dimethylallyl diphosphate + ent-ardeemin fumiquinazoline -> diphosphate + (1R,4S)-4-methyl-1-[[5-(3-methylbut-2-en-1-yl)-1H-indol-3-yl]methyl]-2H-pyrazino[2,1-b]quinazoline-3,6(1H,4H)-dione + (1R,4S)-4-methyl-1-[[6-(3-methylbut-2-en-1-yl)-1H-indol-3-yl]methyl]-2H-pyrazino[2,1-b]quinazoline-3,6(1H,4H)-dione + (1R,4S)-4-methyl-1-[[7-(3-methylbut-2-en-1-yl)-1H-indol-3-yl]methyl]-2H-pyrazino[2,1-b]quinazoline-3,6(1H,4H)-dione + (1R,4S)-1-[[5,6-bis(3-methylbut-2-en-1-yl)-1H-indol-3-yl]methyl]-4-methyl-2H-pyrazino[2,1-b]quinazoline-3,6(1H,4H)-dione [Streptomyces coelicolor]; dimethylallyl diphosphate + L-tryptophan -> diphosphate + 5-(3-methylbut-2-enyl)-L-tryptophan [Streptomyces coelicolor]; dimethylallyl diphosphate + L-tyrosine -> diphosphate + 3-(3-methylbut-2-enyl)-L-tyrosine [Streptomyces coelicolor, Aspergillus clavatus]; 5-DMATS catalyzes regiospecific prenylation of analogues of ardeemin fumiquinazoline. Synthesis of ardeemin fumiquinazoline, a precursor of the multidrug resistance export pump inhibitor ardeemin, and its stereoisomers, LC-MS analysis of reaction products, overview [Aspergillus clavatus]; 5-DMATSSc catalyzes regiospecific prenylation of analogues of ardeemin fumiquinazoline. Synthesis of ardeemin FQ, a precursor of the multidrug resistance (MDR) export pump inhibitor ardeemin, and its stereoisomers, LC-MS analysis of reaction products, overview [Streptomyces coelicolor]
Metals and ions: Ca2+ (required) [Streptomyces coelicolor, Aspergillus clavatus]
KM: 0.2 mM for ent-ardeemin fumiquinazoline (pH 7.5, 37°C, wild-type enzyme) [Streptomyces coelicolor, Aspergillus clavatus]; 0.21 mM for ardeemin fumiquinazoline (pH 7.5, 37°C, wild-type enzyme) [Streptomyces coelicolor, Aspergillus clavatus]
kcat: 0.022 s-1 for ent-ardeemin fumiquinazoline (pH 7.5, 37°C, wild-type enzyme) [Streptomyces coelicolor, Aspergillus clavatus]; 0.027 s-1 for ardeemin fumiquinazoline (pH 7.5, 37°C, wild-type enzyme) [Streptomyces coelicolor, Aspergillus clavatus]
Function: metabolism (enzyme 5-DMATSSc enzyme is involved in biosynthesis of dimethylallylindole 3-acetonitrile) [Streptomyces coelicolor]; possibility of producing prenylated analogues of ardeemin fumiquinazoline, a precursor of the multidrug resistance (MDR) export pump inhibitor ardeemin, by using dimethylallydiphosphate transferase enzymes, e.g. 5-DMATSSc [Streptomyces coelicolor]
pH optimum: 7.5 (assay at) [Streptomyces coelicolor, Aspergillus clavatus]
Temperature optimum: 37 °C (assay at) [Streptomyces coelicolor, Aspergillus clavatus]
Thermal stability: 37 °C (purified recombinant enzyme, loss of 50% activity after 20 min, loss of over 90% activity after 60 min, inactivation after 120 min) [Streptomyces coelicolor]
Cloning: recombinant overexpression [Streptomyces coelicolor, Aspergillus clavatus]
Purification: recombinant enzyme [Streptomyces coelicolor, Aspergillus clavatus]
Application: synthesis (possibility of producing prenylated analogues of ardeemin fumiquinazoline, a precursor of the multidrug resistance (MDR) export pump inhibitor ardeemin, by using dimethylallydiphosphate transferase enzymes, e.g. 5-DMATS, overview) [Aspergillus clavatus]; synthesis (possibility of producing prenylated analogues of ardeemin fumiquinazoline, a precursor of the multidrug resistance (MDR) export pump inhibitor ardeemin, by using dimethylallydiphosphate transferase enzymes, e.g. 5-DMATSSc, overview) [Streptomyces coelicolor]
Names used: 5-DMATS [Aspergillus clavatus]; 5-DMATSSc [Streptomyces coelicolor]

Ozaki, T.; Nishiyama, M.; Kuzuyama, T. Novel tryptophan metabolism by a potential gene cluster that is widely distributed among Actinomycetes (2013), J. Biol. Chem., 288, 9946-9956.
Organisms: Streptomyces coelicolor, Streptomyces coelicolor A3(2)
Protein: SCO7467 (Q9ADJ2) (gene SCO7467) [Streptomyces coelicolor, Streptomyces coelicolor A3(2)]
Natural substrates and products: dimethylallyl diphosphate + L-tryptophan -> diphosphate + 5-(3-methylbut-2-enyl)-L-tryptophan [Streptomyces coelicolor, Streptomyces coelicolor A3(2)]
Substrates and products: dimethylallyl diphosphate + L-tryptophan -> diphosphate + 5-(3-methylbut-2-enyl)-L-tryptophan (product: product identification by NMR and mass spectroscopy) [Streptomyces coelicolor, Streptomyces coelicolor A3(2)]
Metals and ions: the SCO7467-catalyzed prenylation reaction is Mg2+-independent [Streptomyces coelicolor]
Inhibitors (-): no inhibition by EDTA at 5 mM [Streptomyces coelicolor]
KM: steady-state kinetic analysis demonstrates that the SCO7467 reaction follows Michaelis-Menten kinetics [Streptomyces coelicolor]; 0.05 mM for dimethylallyl diphosphate (pH 8.0, 30°C, recombinant enzyme) [Streptomyces coelicolor]; 0.08 mM for L-tryptophan (pH 8.0, 30°C, recombinant enzyme) [Streptomyces coelicolor]
kcat: 0.4 s-1 for L-tryptophan (pH 8.0, 30°C, recombinant enzyme) [Streptomyces coelicolor]; 0.4 s-1 for dimethylallyl diphosphate (pH 8.0, 30°C, recombinant enzyme) [Streptomyces coelicolor]
pH optimum: 8 (assay at) [Streptomyces coelicolor]
Temperature optimum: 30 °C (assay at) [Streptomyces coelicolor]
Cloning: gene SCO7468, genetic organization and sequence comparison, functional recombinant expression in Streptomyces lividans strain TK23, the overexpression of 5-DMATSSc results in 5-dimethylallylindole-3-acetonitrile overproduction in the transformant. The heterologous host Streptomyces lividans TK23 possesses a gene cluster almost identical to that of Streptomyces coelicolor A3(2). Recombinant expression in Escherichia coli strain BL21(DE3) [Streptomyces coelicolor]
Purification: recombinant enzyme from in Escherichia coli strain BL21(DE3) by nickel affinity chromatography and gel filtration [Streptomyces coelicolor]
Names used: 5-DMATSSc [Streptomyces coelicolor]; SCO7467 [Streptomyces coelicolor]; tryptophan C5-prenyltransferase [Streptomyces coelicolor]

Fan, A.; Zocher, G.; Stec, E.; Stehle, T.; Li, S.M. Site-directed mutagenesis switching a dimethylallyl tryptophan synthase to a specific tyrosine C3-prenylating enzyme (2015), J. Biol. Chem., 290, 1364-1373.
Organisms: Aspergillus fumigatus
Natural substrates and products: dimethylallyl diphosphate + L-tryptophan -> diphosphate + 5-(3-methylbut-2-enyl)-L-tryptophan
Substrates and products: no activity with L-tyrosine
Metals and ions: Ca2+ (required)
pH optimum: 7.5 (assay at)
Temperature optimum: 37 °C (assay at)
Cloning: recombinant overexpression
Purification: recombinant enzyme
Names used: 5-DMATS

Fan, A.; Xie, X.; Li, S.M. Tryptophan prenyltransferases showing higher catalytic activities for Friedel-Crafts alkylation of o- and m-tyrosines than tyrosine prenyltransferases (2015), Org. Biomol. Chem., 13, 7551-7557.
Organisms: Aspergillus clavatus, Streptomyces coelicolor
Natural substrates and products: dimethylallyl diphosphate + L-tryptophan -> diphosphate + 5-(3-methylbut-2-enyl)-L-tryptophan [Streptomyces coelicolor, Aspergillus clavatus]; dimethylallyl diphosphate + L-tryptophan -> diphosphate + 5-(3-methylbut-2-enyl)-L-tryptophan (C-5 prenylation) [Aspergillus clavatus]
Substrates and products: 2-pentenyl diphosphate + L-tryptophan -> diphosphate + 5-(pent-2-enyl)-L-tryptophan (C-5, C-6 and C-7 prenylation) [Streptomyces coelicolor]; 2-pentenyl diphosphate + L-tryptophan -> diphosphate + 6-(pent-2-enyl)-L-tryptophan (C-5, C-6 and C-7 prenylation) [Streptomyces coelicolor]; 2-pentenyl diphosphate + L-tryptophan -> diphosphate + 6-(pent-2-enyl)-L-tryptophan (C-6 prenylation) [Aspergillus clavatus]; 2-pentenyl diphosphate + L-tryptophan -> diphosphate + 7-(pent-2-enyl)-L-tryptophan (C-5, C-6 and C-7 prenylation) [Streptomyces coelicolor]; benzyl diphosphate + L-tryptophan -> diphosphate + 5-benzyl-L-tryptophan (C-5 prenylation) [Aspergillus clavatus]; benzyl diphosphate + L-tryptophan -> diphosphate + 6-benzyl-L-tryptophan (C-6 prenylation) [Streptomyces coelicolor, Aspergillus clavatus]; dimethylallyl diphosphate + 1-methyl-L-tryptophan -> diphosphate + 1-methyl-5-(3-methylbut-2-enyl)-L-tryptophan (46.9% of the activity with L-Trp) [Aspergillus clavatus]; dimethylallyl diphosphate + 4-methyl-L-tryptophan -> diphosphate + 4-methyl-5-(3-methylbut-2-enyl)-L-tryptophan (56.6% of the activity with L-Trp) [Aspergillus clavatus]; dimethylallyl diphosphate + 6-fluoro-L-tryptophan -> diphosphate + 6-fluoro-5-(3-methylbut-2-enyl)-L-tryptophan (69.5% of the activity with L-Trp) [Aspergillus clavatus]; dimethylallyl diphosphate + 6-methyl-L-tryptophan -> diphosphate + 6-methyl-5-(3-methylbut-2-enyl)-L-tryptophan (53.2% of the activity with L-Trp) [Aspergillus clavatus]; dimethylallyl diphosphate + 7-methyl-DL-tryptophan -> diphosphate + 7-methyl-5-(3-methylbut-2-enyl)-DL-tryptophan (57.8% of the activity with L-Trp) [Aspergillus clavatus]; dimethylallyl diphosphate + beta-homo-L-tryptophan -> ? (48.8% of the activity with L-Trp) [Aspergillus clavatus]; dimethylallyl diphosphate + DL-indole-3-lactic acid -> ? (67.3% of the activity with L-Trp) [Aspergillus clavatus]; dimethylallyl diphosphate + indole-3-propionic acid -> ? (70.7% of the activity with L-Trp) [Aspergillus clavatus]; dimethylallyl diphosphate + L-abrine -> ? (90.9% of the activity with L-Trp) [Aspergillus clavatus]; dimethylallyl diphosphate + L-o-Tyr -> diphosphate + 5-(3-methylbut-2-enyl)-L-o-tyrosine (C-3 prenylation; product: 3-dimethylallyl-L-tyrosine) [Aspergillus clavatus]; dimethylallyl diphosphate + L-o-tyrosine -> diphosphate + 5-(3-methylbut-2-enyl)-L-o-tyrosine (C-5 prenylation, proposed reaction mechanism, overview. Low activity) [Aspergillus clavatus]; dimethylallyl diphosphate + L-tryptophan -> diphosphate + 5-(3-methylbut-2-enyl)-L-tryptophan (best substrate) [Streptomyces coelicolor, Aspergillus clavatus]; dimethylallyl diphosphate + N-acetyl-DL-tryptophan -> diphosphate + N-acetyl-5-(3-methylbut-2-enyl)-DL-tryptophan (54.4% of the activity with L-Trp) [Aspergillus clavatus]; dimethylallyl diphosphate + trans-indole-3-acrylic acid -> ? (38.0% of the activity with L-Trp) [Aspergillus clavatus]; methylallyl diphosphate + L-tryptophan -> diphosphate + 5-(but-2-enyl)-L-tryptophan (C-5 and C-6 prenylation) [Aspergillus clavatus]; methylallyl diphosphate + L-tryptophan -> diphosphate + 5-(but-2-enyl)-L-tryptophan (C-5, C-6 and C-7 prenylation) [Streptomyces coelicolor]; methylallyl diphosphate + L-tryptophan -> diphosphate + 6-(but-2-enyl)-L-tryptophan (C-5 and C-6 prenylation) [Aspergillus clavatus]; methylallyl diphosphate + L-tryptophan -> diphosphate + 6-(but-2-enyl)-L-tryptophan (C-5, C-6 and C-7 prenylation) [Streptomyces coelicolor]; methylallyl diphosphate + L-tryptophan -> diphosphate + 7-(but-2-enyl)-L-tryptophan (C-5, C-6 and C-7 prenylation) [Streptomyces coelicolor]; substrate specificity, overview [Streptomyces coelicolor]; HR-ESI-MS and NMR product analysis. The enzyme catalyzes a regiospecific C-prenylation on the indole ring at C5 of L-Trp. No activity with L-m-tyrosine and L-tyrosine [Aspergillus clavatus]; no or poor activity with 5-methyl-DL-Trp, 5-bromo-DL-Trp, L-m-Tyr. No activity with 6-[(2E)-pent-2-en-1-yl]-L-tryptophan. The enzyme catalyzes regiospecific prenylations of indolocarbazoles at the para-position of the indole N-atom [Aspergillus clavatus]
Metals and ions: Ca2+ (activates, required) [Aspergillus clavatus]
KM: 0.49 mM for L-o-tyrosine (pH 7.5, 37°C, recombinant enzyme) [Aspergillus clavatus]
kcat: 0.013 s-1 for L-o-tyrosine (pH 7.5, 37°C, recombinant enzyme) [Aspergillus clavatus]
kcat/KM: 0.0265 mM-1 s-1 for L-o-tyrosine (pH 7.5, 37°C, recombinant enzyme) [Aspergillus clavatus]
Function: evolution (the enzyme belongs to the DMATS superfamily) [Aspergillus clavatus]
pH optimum: 7.5 (assay at) [Aspergillus clavatus]
Temperature optimum: 37 °C (assay at) [Aspergillus clavatus]
Names used: 5-DMATS [Streptomyces coelicolor, Aspergillus clavatus]; tryptophan C5-prenyltransferase [Aspergillus clavatus]